Automatic matches of the figure's words to Homo sapiens gene names (unchecked): GRP, SERPINE1, CREM, PROC, MMP14, CD4, ZNF180, EHD1, AKT2, MAPK13, ERG
Automatic matches of the figure's words to Mus musculus gene names (unchecked): Grp, Serpine1, Crem, Proc, Mmp14, Cd4, Ehd1, Akt2, Mapk13, Erg

Caption: Top two networks constructed by ingenuity pathway analysis (IPA) showing interactions between the top 100 differentially expressed genes (DEGs) in the dendritic cells (DCs) from patients with allergies. (A) The network with the highest score of 36, comprising amphiregulin (AREG), extracellular-signal-regulated kinase (ERK1/2), colony-stimulating factor (CSF), protein kinase B (Akt), was associated with cell death/survival, cancer, and organismal injury/abnormalities. (B) The second-highest scoring network with a score of 18, comprising filamin B (FLNB), tyrosylprotein sulfotransferase1 (TPST1), and C-X-C chemokine receptor type 4 (CXCR4), was associated with cell-to-cell signaling/interaction, cellular movement, and cardiovascular system development/function. The downregulated genes in allergic patients are colored in green, and the upregulated genes are colored in red. The gradient of the colored shape indicates DEG strength.
Paper: Whole Transcriptome Analysis of Myeloid Dendritic Cells Reveals Distinct Genetic Regulation in Patients with Allergies. Kijeong Lee, et al. Int J Mol Sci. 2020 Nov;21(22):8640. PMC7697962, F2
Pathway figure: Top two networks constructed by ingenuity pathway analysis (IPA) showing interactions between the top 100 differentially expressed genes (DEGs) in the dendritic cells (DCs) from patients with allergies
